Organism: Homo sapiens
Source: CORUM
Cell line: in vitro
Purification: molecular sieving; chromatography technology
Reference: PMID 9973565

Subunits (3):
- CCNA2 (cyclin A2): Cyclin-A2
- CDC25C (cell division cycle 25C): M-phase inducer phosphatase 3
- CDK2 (cyclin dependent kinase 2): Cyclin-dependent kinase 2

Complex: CDC25C-cyclinA-CDK2 complex
Cdc25C forms stable ternary complexes, first through a high affinity interaction with a cyclin, which may then help target cdc25C towards a cdk.
Synonyms: CCNA2-CDC25C-CDK2 complex
Functions: cell cycle
